# RNF145 protein (gene RNF145, UniProt A6QQC8, BMDBP02334)

Organism: Bos taurus
Type: enzyme
General function: Involved in protein binding

## Associated metabolites
Zinc